Curated chemical-gene interactions, Comparative Toxicogenomics Database (part 2 of 3)
Organism: Rattus norvegicus

- [the compound results in increased susceptibility to Glyoxal] which results in increased expression of IFNG mRNA (PMID 29496360)
- [Naproxen co-treated with Sumatriptan] inhibits the reaction [the compound results in decreased expression of IFNG protein] (PMID 22150557)
- Naproxen inhibits the reaction [the compound results in decreased expression of IFNG protein] (PMID 22150557)
- Sumatriptan inhibits the reaction [the compound results in decreased expression of IFNG protein] (PMID 22150557)
- capsazepine inhibits the reaction [the compound results in increased expression of IGF1 protein] (PMID 17693108)
- [Naproxen co-treated with Sumatriptan] inhibits the reaction [the compound results in increased expression of IL10 protein] (PMID 22150557)
- Naproxen inhibits the reaction [the compound results in increased expression of IL10 protein] (PMID 22150557)
- Sumatriptan inhibits the reaction [the compound results in increased expression of IL10 protein] (PMID 22150557)
- [Naproxen co-treated with Sumatriptan] inhibits the reaction [the compound results in increased expression of IL13 protein] (PMID 22150557)
- Naproxen inhibits the reaction [the compound results in increased expression of IL13 protein] (PMID 22150557)
- Sumatriptan inhibits the reaction [the compound results in increased expression of IL13 protein] (PMID 22150557)
- [Naproxen co-treated with Sumatriptan] inhibits the reaction [the compound results in decreased expression of IL1A protein] (PMID 22150557)
- Naproxen inhibits the reaction [the compound results in decreased expression of IL1A protein] (PMID 22150557)
- Sumatriptan inhibits the reaction [the compound results in decreased expression of IL1A protein] (PMID 22150557)
- the compound inhibits the reaction [Ibotenic Acid results in increased expression of IL1B protein] (PMID 36925032)
- [the compound results in increased susceptibility to Formaldehyde] which results in increased expression of IL1B mRNA (PMID 28005965)
- [Naproxen co-treated with Sumatriptan] inhibits the reaction [the compound affects the expression of IL1B protein] (PMID 22150557)
- Naproxen inhibits the reaction [the compound affects the expression of IL1B protein] (PMID 22150557)
- Ranitidine inhibits the reaction [the compound results in increased expression of IL1B protein] (PMID 15265675)
- spantide II inhibits the reaction [the compound results in increased expression of IL1B protein] (PMID 15265675)
- Sumatriptan inhibits the reaction [the compound affects the expression of IL1B protein] (PMID 22150557)
- IL1RN protein inhibits the reaction [Nicotine results in increased activity of the compound] (PMID 27180639)
- [Naproxen co-treated with Sumatriptan] inhibits the reaction [the compound results in increased expression of IL2 protein] (PMID 22150557)
- Naproxen inhibits the reaction [the compound results in increased expression of IL2 protein] (PMID 22150557)
- Sumatriptan inhibits the reaction [the compound results in increased expression of IL2 protein] (PMID 22150557)
- [Naproxen co-treated with Sumatriptan] inhibits the reaction [the compound affects the expression of IL3 protein] (PMID 22150557)
- Naproxen inhibits the reaction [the compound affects the expression of IL3 protein] (PMID 22150557)
- Sumatriptan inhibits the reaction [the compound affects the expression of IL3 protein] (PMID 22150557)
- [Naproxen co-treated with Sumatriptan] inhibits the reaction [the compound results in increased expression of IL4 protein] (PMID 22150557)
- Naproxen inhibits the reaction [the compound results in increased expression of IL4 protein] (PMID 22150557)
- Sumatriptan inhibits the reaction [the compound results in increased expression of IL4 protein] (PMID 22150557)
- [Naproxen co-treated with Sumatriptan] inhibits the reaction [the compound results in increased expression of IL5 protein] (PMID 22150557)
- Naproxen inhibits the reaction [the compound results in increased expression of IL5 protein] (PMID 22150557)
- Sumatriptan inhibits the reaction [the compound results in increased expression of IL5 protein] (PMID 22150557)
- the compound inhibits the reaction [Ibotenic Acid results in increased expression of IL6 protein] (PMID 36925032)
- the compound inhibits the reaction [IL6 protein results in increased phosphorylation of STAT3 protein] (PMID 19285962)
- Ketotifen inhibits the reaction [the compound results in increased expression of IL6 protein] (PMID 15265675)
- [Naproxen co-treated with Sumatriptan] inhibits the reaction [the compound results in increased expression of IL6 protein] (PMID 22150557)
- Naproxen inhibits the reaction [the compound results in increased expression of IL6 protein] (PMID 22150557)
- Ranitidine inhibits the reaction [the compound results in increased expression of IL6 protein] (PMID 15265675)
- spantide II inhibits the reaction [the compound results in increased expression of IL6 protein] (PMID 15265675)
- Sumatriptan inhibits the reaction [the compound results in increased expression of IL6 protein] (PMID 22150557)
- the compound inhibits the reaction [Ibotenic Acid results in increased expression of INHBA protein] (PMID 36925032)
- Naproxen inhibits the reaction [the compound results in increased expression of INHBA protein] (PMID 22150557)
- Sumatriptan inhibits the reaction [the compound results in increased expression of INHBA protein] (PMID 22150557)
- [INS protein co-treated with the compound] promotes the reaction [the compound results in increased uptake of cobaltous chloride] (PMID 14622148)
- the compound promotes the reaction [Glucose results in increased secretion of INS1 protein] (PMID 17241282)
- [Naproxen co-treated with Sumatriptan] inhibits the reaction [the compound results in increased expression of INS1 protein] (PMID 22150557)
- Naproxen inhibits the reaction [the compound results in increased expression of INS1 protein] (PMID 22150557)
- Sumatriptan inhibits the reaction [the compound results in increased expression of INS1 protein] (PMID 22150557)
- 1-(6-((3-methoxyestra-1,3,5(10)-trien-17-yl)amino)hexyl)-1H-pyrrole-2,5-dione inhibits the reaction [KNG1 protein results in increased susceptibility to the compound] (PMID 17324588)
- 2-aminoethyl diphenylborinate inhibits the reaction [KNG1 protein promotes the reaction [the compound results in increased secretion of TAC1 protein]] (PMID 16696851)
- the compound promotes the reaction [Nicotine results in decreased activity of KNG1 protein alternative form] (PMID 7807204)
- HU 211 inhibits the reaction [KNG1 promotes the reaction [the compound results in increased secretion of TAC1 protein]] (PMID 15750287)
- Indomethacin inhibits the reaction [KNG1 protein promotes the reaction [the compound results in increased secretion of TAC1 protein]] (PMID 16696851)
- KNG1 promotes the reaction [the compound results in increased secretion of TAC1 protein] (PMID 15750287)
- KNG1 protein promotes the reaction [the compound results in increased secretion of TAC1 protein] (PMID 16696851)
- KNG1 protein results in increased susceptibility to the compound (PMID 17324588)
- N-(2-(4-bromocinnamylamino)ethyl)-5-isoquinolinesulfonamide inhibits the reaction [KNG1 promotes the reaction [the compound results in increased secretion of TAC1 protein]] (PMID 15750287)
- U 73343 promotes the reaction [KNG1 protein results in increased susceptibility to the compound] (PMID 17324588)
- the compound inhibits the reaction [Dietary Fats results in decreased expression of LEP mRNA] (PMID 20359164)
- [Naproxen co-treated with Sumatriptan] inhibits the reaction [the compound results in increased expression of LEP protein] (PMID 22150557)
- Naproxen inhibits the reaction [the compound results in increased expression of LEP protein] (PMID 22150557)
- Sumatriptan inhibits the reaction [the compound results in increased expression of LEP protein] (PMID 22150557)
- 2-(2-amino-3-methoxyphenyl)-4H-1-benzopyran-4-one inhibits the reaction [the compound results in increased expression of MAPK1 protein] (PMID 15385614)
- 2-(2-amino-3-methoxyphenyl)-4H-1-benzopyran-4-one inhibits the reaction [the compound results in increased phosphorylation of MAPK1 protein] (PMID 15385614)
- 6-Cyano-7-nitroquinoxaline-2,3-dione inhibits the reaction [the compound results in increased phosphorylation of MAPK1 protein] (PMID 15385614)
- 7-(hydroxyimino)cyclopropan(b)chromen-1a-carbxoylic acid ethyl ester inhibits the reaction [the compound results in increased phosphorylation of MAPK1 protein] (PMID 15385614)
- AG 1879 inhibits the reaction [the compound results in increased phosphorylation of MAPK1 protein] (PMID 15385614)
- the compound results in increased phosphorylation of and results in increased activity of MAPK1 protein (PMID 12196597)
- capsazepine inhibits the reaction [the compound results in increased phosphorylation of and results in increased activity of MAPK1 protein] (PMID 12196597)
- Dizocilpine Maleate inhibits the reaction [the compound results in increased phosphorylation of MAPK1 protein] (PMID 15385614)
- Genistein inhibits the reaction [the compound results in increased phosphorylation of MAPK1 protein] (PMID 15385614)
- Lidocaine inhibits the reaction [the compound results in increased phosphorylation of and results in increased activity of MAPK1 protein] (PMID 12196597)
- SR140333B inhibits the reaction [the compound results in increased phosphorylation of MAPK1 protein] (PMID 16788306)
- staurosporine aglycone inhibits the reaction [the compound results in increased phosphorylation of MAPK1 protein] (PMID 15385614)
- substance P (6-11), Tyr(6)-D-Phe(7)-D-His(9)- inhibits the reaction [the compound results in increased phosphorylation of MAPK1 protein] (PMID 15385614)
- U 0126 inhibits the reaction [the compound results in increased phosphorylation of and results in increased activity of MAPK1 protein] (PMID 12196597)
- Xenon inhibits the reaction [the compound results in increased phosphorylation of MAPK1 protein] (PMID 21056583)
- 2-(2-amino-3-methoxyphenyl)-4H-1-benzopyran-4-one inhibits the reaction [the compound results in increased expression of MAPK3 protein] (PMID 15385614)
- 2-(2-amino-3-methoxyphenyl)-4H-1-benzopyran-4-one inhibits the reaction [the compound results in increased phosphorylation of MAPK3 protein] (PMID 15385614)
- 6-Cyano-7-nitroquinoxaline-2,3-dione inhibits the reaction [the compound results in increased phosphorylation of MAPK3 protein] (PMID 15385614)
- 7-(hydroxyimino)cyclopropan(b)chromen-1a-carbxoylic acid ethyl ester inhibits the reaction [the compound results in increased phosphorylation of MAPK3 protein] (PMID 15385614)
- AG 1879 inhibits the reaction [the compound results in increased phosphorylation of MAPK3 protein] (PMID 15385614)
- the compound results in increased phosphorylation of and results in increased activity of MAPK3 protein (PMID 12196597)
- Dizocilpine Maleate inhibits the reaction [the compound results in increased phosphorylation of MAPK3 protein] (PMID 15385614)
- Genistein inhibits the reaction [the compound results in increased phosphorylation of MAPK3 protein] (PMID 15385614)
- Lidocaine inhibits the reaction [the compound results in increased phosphorylation of and results in increased activity of MAPK3 protein] (PMID 12196597)
- N-(2-(4-bromocinnamylamino)ethyl)-5-isoquinolinesulfonamide inhibits the reaction [the compound results in increased phosphorylation of MAPK3 protein] (PMID 15385614)
- N-(2-(4-bromocinnamylamino)ethyl)-5-isoquinolinesulfonamide promotes the reaction [Ro 31-8425 inhibits the reaction [the compound results in increased phosphorylation of MAPK3 protein]] (PMID 15385614)
- Ro 31-8425 inhibits the reaction [the compound results in increased phosphorylation of MAPK3 protein] (PMID 15385614)
- Ro 31-8425 promotes the reaction [N-(2-(4-bromocinnamylamino)ethyl)-5-isoquinolinesulfonamide inhibits the reaction [the compound results in increased phosphorylation of MAPK3 protein]] (PMID 15385614)
- SR140333B inhibits the reaction [the compound results in increased phosphorylation of MAPK3 protein] (PMID 16788306)
- staurosporine aglycone inhibits the reaction [the compound results in increased phosphorylation of MAPK3 protein] (PMID 15385614)
- substance P (6-11), Tyr(6)-D-Phe(7)-D-His(9)- inhibits the reaction [the compound results in increased phosphorylation of MAPK3 protein] (PMID 15385614)
- U 0126 inhibits the reaction [the compound results in increased phosphorylation of and results in increased activity of MAPK3 protein] (PMID 12196597)
- Xenon inhibits the reaction [the compound results in increased phosphorylation of MAPK3 protein] (PMID 21056583)
- the compound inhibits the reaction [Dietary Fats results in decreased expression of MDH1 protein] (PMID 20359164)
- [Naproxen co-treated with Sumatriptan] inhibits the reaction [the compound results in increased expression of MIF protein] (PMID 22150557)
- Naproxen inhibits the reaction [the compound results in increased expression of MIF protein] (PMID 22150557)
- Sumatriptan inhibits the reaction [the compound results in increased expression of MIF protein] (PMID 22150557)
- the compound inhibits the reaction [1,2-Dimethylhydrazine results in increased expression of MKI67 protein] (PMID 29155087)
- [Naproxen co-treated with Sumatriptan] inhibits the reaction [the compound results in increased expression of MMP13 protein] (PMID 22150557)
- Naproxen inhibits the reaction [the compound results in increased expression of MMP13 protein] (PMID 22150557)
- Sumatriptan inhibits the reaction [the compound results in increased expression of MMP13 protein] (PMID 22150557)
- [Naproxen co-treated with Sumatriptan] inhibits the reaction [the compound results in increased expression of MMP2 protein] (PMID 22150557)
- Naproxen inhibits the reaction [the compound results in increased expression of MMP2 protein] (PMID 22150557)
- Sumatriptan inhibits the reaction [the compound results in increased expression of MMP2 protein] (PMID 22150557)
- the compound inhibits the reaction [Dextran Sulfate results in increased activity of MPO protein] (PMID 15573930)
- the compound inhibits the reaction [Diquat results in increased activity of MPO protein] (PMID 15046732)
- the compound inhibits the reaction [Indomethacin results in increased activity of MPO protein] (PMID 10671773)
- the compound inhibits the reaction [Iodoacetamide results in increased activity of MPO protein] (PMID 15046732)
- the compound promotes the reaction [Ethanol results in increased activity of MPO protein] (PMID 15046732)
- Indomethacin inhibits the reaction [the compound affects the activity of MPO protein] (PMID 12893632)
- [Naproxen co-treated with Sumatriptan] inhibits the reaction [the compound results in increased expression of MUSK protein] (PMID 22150557)
- Naproxen inhibits the reaction [the compound results in increased expression of MUSK protein] (PMID 22150557)
- Sumatriptan inhibits the reaction [the compound results in increased expression of MUSK protein] (PMID 22150557)
- the compound inhibits the reaction [Dietary Fats results in decreased expression of MYL1 protein] (PMID 20359164)
- 2-(2-amino-3-methoxyphenyl)-4H-1-benzopyran-4-one inhibits the reaction [NGF protein results in increased susceptibility to the compound] (PMID 17324588)
- 2-(2-amino-3-methoxyphenyl)-4H-1-benzopyran-4-one promotes the reaction [U 0126 inhibits the reaction [NGF protein results in increased susceptibility to the compound]] (PMID 17324588)
- 2-(4-morpholinyl)-8-phenyl-4H-1-benzopyran-4-one inhibits the reaction [NGF protein results in increased susceptibility to the compound] (PMID 17324588)
- bisindolylmaleimide I inhibits the reaction [NGF protein results in increased susceptibility to the compound] (PMID 17324588)
- Ketotifen inhibits the reaction [the compound results in increased expression of NGF protein] (PMID 15265675)
- [Naproxen co-treated with Sumatriptan] inhibits the reaction [the compound results in increased expression of NGF protein] (PMID 22150557)
- Naproxen inhibits the reaction [the compound results in increased expression of NGF protein] (PMID 22150557)
- NGF protein promotes the reaction [the compound results in increased secretion of TAC1 protein] (PMID 17687396)
- NGF protein results in increased susceptibility to the compound (PMID 11166474, 17324588)
- Promethazine inhibits the reaction [the compound results in increased expression of NGF protein] (PMID 15265675)
- Ranitidine inhibits the reaction [the compound results in increased expression of NGF protein] (PMID 15265675)
- spantide II inhibits the reaction [the compound results in increased expression of NGF protein] (PMID 15265675)
- staurosporine aglycone inhibits the reaction [NGF protein results in increased susceptibility to the compound] (PMID 11166474, 17324588)
- Sumatriptan inhibits the reaction [the compound results in increased expression of NGF protein] (PMID 22150557)
- U 0126 inhibits the reaction [NGF protein results in increased susceptibility to the compound] (PMID 17324588)
- U 0126 promotes the reaction [2-(2-amino-3-methoxyphenyl)-4H-1-benzopyran-4-one inhibits the reaction [NGF protein results in increased susceptibility to the compound]] (PMID 17324588)
- [Naproxen co-treated with Sumatriptan] inhibits the reaction [the compound results in increased expression of NGFR protein] (PMID 22150557)
- Naproxen inhibits the reaction [the compound results in increased expression of NGFR protein] (PMID 22150557)
- Sumatriptan inhibits the reaction [the compound results in increased expression of NGFR protein] (PMID 22150557)
- the compound inhibits the reaction [Indomethacin results in increased activity of NOS2 protein] (PMID 10671773)
- NOX3 mutant form inhibits the reaction [the compound results in increased expression of NOS2 mRNA] (PMID 20712533)
- NOX3 mutant form inhibits the reaction [the compound results in increased expression of NOS2 protein] (PMID 20712533)
- STAT1 mutant form inhibits the reaction [the compound results in increased expression of NOS2 mRNA] (PMID 20712533)
- STAT1 mutant form inhibits the reaction [the compound results in increased expression of NOS2 protein] (PMID 20712533)
- NOX3 mutant form inhibits the reaction [the compound results in increased expression of NOX3 mRNA] (PMID 20712533, 20712533)
- NOX3 mutant form inhibits the reaction [the compound results in increased expression of NOX3 protein] (PMID 20712533, 20712533)
- NOX3 mutant form inhibits the reaction [the compound results in increased expression of PTGS2 mRNA] (PMID 20712533)
- NOX3 mutant form inhibits the reaction [the compound results in increased expression of PTGS2 protein] (PMID 20712533)
- NOX3 mutant form inhibits the reaction [the compound results in increased expression of TNF mRNA] (PMID 20712533)
- NOX3 mutant form inhibits the reaction [the compound results in increased expression of TNF protein] (PMID 20712533)
- STAT1 mutant form inhibits the reaction [the compound results in increased expression of NOX3 mRNA] (PMID 20712533)
- STAT1 mutant form inhibits the reaction [the compound results in increased expression of NOX3 protein] (PMID 20712533)
- the compound inhibits the reaction [NPY protein affects the susceptibility to Potassium] (PMID 18055875)
- neuropeptide Y, Leu(31)-Pro(34)- inhibits the reaction [NPY1R protein results in increased susceptibility to the compound] (PMID 16714086)
- NPY1R protein results in increased susceptibility to the compound (PMID 16714086)
- the compound inhibits the reaction [Dietary Fats results in increased expression of NQO2 protein] (PMID 20359164)
- [Naproxen co-treated with Sumatriptan] inhibits the reaction [the compound results in increased expression of NRP1 protein] (PMID 22150557)
- Naproxen inhibits the reaction [the compound results in increased expression of NRP1 protein] (PMID 22150557)
- Sumatriptan inhibits the reaction [the compound results in increased expression of NRP1 protein] (PMID 22150557)
- the compound inhibits the reaction [Dietary Fats results in decreased expression of OR2AK6E protein] (PMID 20359164)
- [Naproxen co-treated with Sumatriptan] inhibits the reaction [the compound results in increased expression of PDGFA protein] (PMID 22150557)
- Naproxen inhibits the reaction [the compound results in increased expression of PDGFA protein] (PMID 22150557)
- Sumatriptan inhibits the reaction [the compound results in increased expression of PDGFA protein] (PMID 22150557)
- 2-(2-amino-3-methoxyphenyl)-4H-1-benzopyran-4-one inhibits the reaction [the compound results in increased expression of PDYN protein] (PMID 15385614)
- [Naproxen co-treated with Sumatriptan] inhibits the reaction [the compound affects the expression of PLIN2 protein] (PMID 22150557)
- Naproxen inhibits the reaction [the compound affects the expression of PLIN2 protein] (PMID 22150557)
- Sumatriptan inhibits the reaction [the compound affects the expression of PLIN2 protein] (PMID 22150557)
- the compound inhibits the reaction [[Clonidine co-treated with Naloxone co-treated with Morphine] results in increased secretion of POMC protein] (PMID 2846107)
- the compound inhibits the reaction [[Morphine co-treated with Naloxone] results in increased secretion of POMC protein] (PMID 2846107)
- capsazepine inhibits the reaction [the compound results in increased secretion of POMC protein] (PMID 8925284)
- CP 96345 inhibits the reaction [the compound results in increased secretion of POMC protein] (PMID 8925284)
- Dizocilpine Maleate inhibits the reaction [the compound results in increased secretion of POMC protein] (PMID 8925284)
- Lidocaine inhibits the reaction [the compound results in increased secretion of POMC protein] (PMID 8925284)
- [Naproxen co-treated with Sumatriptan] inhibits the reaction [the compound results in increased expression of POMC protein] (PMID 22150557)
- Naproxen inhibits the reaction [the compound results in increased expression of POMC protein] (PMID 22150557)
- Sumatriptan inhibits the reaction [the compound results in increased expression of POMC protein] (PMID 22150557)
- the compound inhibits the reaction [Dietary Fats results in decreased expression of PPARG mRNA] (PMID 20359164)
- the compound promotes the reaction [Dietary Fats results in increased expression of PPARGC1A mRNA] (PMID 20359164)
- the compound inhibits the reaction [Dietary Fats results in increased expression of PRDX1 protein] (PMID 20359164)
- [Naproxen co-treated with Sumatriptan] inhibits the reaction [the compound results in increased expression of PRKAA1 protein] (PMID 22150557)
- Naproxen inhibits the reaction [the compound results in increased expression of PRKAA1 protein] (PMID 22150557)
- Sumatriptan inhibits the reaction [the compound results in increased expression of PRKAA1 protein] (PMID 22150557)
- chelerythrine inhibits the reaction [the compound results in increased expression of PRKCA protein] (PMID 18752301)
- iodoresiniferatoxin inhibits the reaction [the compound results in increased expression of PRKCA protein] (PMID 18752301)
- PRKD1 mutant form inhibits the reaction [the compound results in increased uptake of Calcium] (PMID 15471852)
- [Naproxen co-treated with Sumatriptan] inhibits the reaction [the compound results in increased expression of PRLR protein] (PMID 22150557)
- Naproxen inhibits the reaction [the compound results in increased expression of PRLR protein] (PMID 22150557)
- Sumatriptan affects the reaction [the compound results in increased expression of PRLR protein] (PMID 22150557)
- [Naproxen co-treated with Sumatriptan] inhibits the reaction [the compound results in increased expression of PROK1 protein] (PMID 22150557)
- Naproxen inhibits the reaction [the compound results in increased expression of PROK1 protein] (PMID 22150557)
- Sumatriptan inhibits the reaction [the compound results in increased expression of PROK1 protein] (PMID 22150557)
- Botulinum Toxins, Type A inhibits the reaction [the compound results in increased expression of PTGS2 protein] (PMID 17141941)
- [Genistein co-treated with the compound] inhibits the reaction [Tetradecanoylphorbol Acetate results in increased expression of PTGS2 protein] (PMID 19723084)
- STAT1 mutant form inhibits the reaction [the compound results in increased expression of PTGS2 mRNA] (PMID 20712533)
- STAT1 mutant form inhibits the reaction [the compound results in increased expression of PTGS2 protein] (PMID 20712533)
- [Naproxen co-treated with Sumatriptan] inhibits the reaction [the compound results in increased expression of RETN protein] (PMID 22150557)
- Naproxen inhibits the reaction [the compound results in increased expression of RETN protein] (PMID 22150557)
- Sumatriptan inhibits the reaction [the compound results in increased expression of RETN protein] (PMID 22150557)
- [Naproxen co-treated with Sumatriptan] inhibits the reaction [the compound results in increased expression of RETNLB protein] (PMID 22150557)
- Naproxen inhibits the reaction [the compound results in increased expression of RETNLB protein] (PMID 22150557)
- Sumatriptan inhibits the reaction [the compound results in increased expression of RETNLB protein] (PMID 22150557)
- [Naproxen co-treated with Sumatriptan] inhibits the reaction [the compound results in increased expression of SELE protein] (PMID 22150557)
- Naproxen inhibits the reaction [the compound results in increased expression of SELE protein] (PMID 22150557)
- Sumatriptan inhibits the reaction [the compound results in increased expression of SELE protein] (PMID 22150557)
- [Naproxen co-treated with Sumatriptan] inhibits the reaction [the compound results in increased expression of SELL protein] (PMID 22150557)
- Naproxen inhibits the reaction [the compound results in increased expression of SELL protein] (PMID 22150557)
- Sumatriptan inhibits the reaction [the compound results in increased expression of SELL protein] (PMID 22150557)
- [the compound co-treated with Sodium Chloride, Dietary] results in increased expression of SLC12A1 mRNA (PMID 17414671)
- [Naproxen co-treated with Sumatriptan] inhibits the reaction [the compound results in increased expression of SPP1 protein] (PMID 22150557)
- Naproxen inhibits the reaction [the compound results in increased expression of SPP1 protein] (PMID 22150557)
- Sumatriptan promotes the reaction [the compound results in increased expression of SPP1 protein] (PMID 22150557)
- AG 1879 inhibits the reaction [the compound results in increased activity of SRC protein] (PMID 21340460)
- the compound results in increased phosphorylation of and results in increased activity of STAT1 protein (PMID 20712533)
- STAT1 mutant form inhibits the reaction [the compound results in increased expression of TNF mRNA] (PMID 20712533)
- STAT1 mutant form inhibits the reaction [the compound results in increased expression of TNF protein] (PMID 20712533)
- STAT1 mutant form inhibits the reaction [the compound results in increased expression of TRPV1 protein] (PMID 20712533)
- STAT1 results in increased susceptibility to the compound (PMID 20712533)
- SR140333B inhibits the reaction [the compound results in increased phosphorylation of STAT3 protein] (PMID 16788306)
- the compound inhibits the reaction [Dietary Fats results in increased expression of STEAP3 protein] (PMID 20359164)
- 1-(6-((3-methoxyestra-1,3,5(10)-trien-17-yl)amino)hexyl)-1H-pyrrole-2,5-dione inhibits the reaction [GR 73632 promotes the reaction [the compound results in increased secretion of TAC1 protein]] (PMID 18809416)
- bisindolylmaleimide I inhibits the reaction [GR 73632 promotes the reaction [the compound results in increased secretion of TAC1 protein]] (PMID 18809416)
- the compound inhibits the reaction [Freund's Adjuvant results in increased expression of TAC1 mRNA] (PMID 7473211)
- the compound inhibits the reaction [Potassium results in increased secretion of TAC1 protein modified form] (PMID 2325850)
- the compound results in increased expression of and results in increased secretion of TAC1 protein (PMID 6205719)
- capsazepine inhibits the reaction [the compound results in increased secretion of TAC1 protein] (PMID 15750287, 22198006)
- capsazepine inhibits the reaction [GR 73632 promotes the reaction [the compound results in increased secretion of TAC1 protein]] (PMID 18809416)
- cochinchinenin inhibits the reaction [the compound results in increased secretion of TAC1 protein] (PMID 22198006)
- Colforsin promotes the reaction [the compound results in increased secretion of TAC1 protein] (PMID 15750287)
- CP 96345 inhibits the reaction [GR 73632 promotes the reaction [the compound results in increased secretion of TAC1 protein]] (PMID 18809416)
- dragon's blood inhibits the reaction [the compound results in increased secretion of TAC1 protein] (PMID 22198006)
- Freund's Adjuvant promotes the reaction [the compound results in increased secretion of TAC1 protein] (PMID 14499429)
- Gabapentin inhibits the reaction [Freund's Adjuvant promotes the reaction [the compound results in increased secretion of TAC1 protein]] (PMID 14499429)

Compound: Capsaicin (MeSH D002211)
